Diminazene
Mus musculus, Comparative Toxicogenomics Database, MeSH D004133

Diminazene results in decreased activity of protein:
- Asic5 (PMID 21828194)
